Pathway figure: USP14 Regulates Cancer Cell Growth in a Fatty Acid Synthase-Independent Manner
Paper: USP14 Regulates Cancer Cell Growth in a Fatty Acid Synthase-Independent Manner. Ji Su Yang, et al. Int J Mol Sci. 2021 Dec;22(24):13437. PMC8707130, F8

Caption: Metabolic network analysis using Ingenuity Pathway Analysis (IPA) software. The network shows altered metabolites involved in (a) FASN-inhibited and (b) USP14-inhibited LNCaP cells. The red nodes indicate the upregulated molecules, and the intensity indicates the fold change. The specific metabolites involved in network (a) are asparagine, pantothenic acid, citric acid, riboflavin, arginine, citrulline, malic acid, niacinamide, and oleoylcarnitine. In network (b), they are histidine, palmitic acid, stearic acid, tyramine, and PAF-C16. The two networks show different examples of small molecule biochemistry and molecular transport.
